EC 5.1.3, Acting on carbohydrates and derivatives (SABIO-RK enzyme)
Class: Isomerases > Racemases and epimerases > Acting on carbohydrates and derivatives

Reactions measured:
- D-Arabino-6-hexulose 3-phosphate <-> D-Fructose 6-phosphate
- D-Psicose 6-phosphate <-> D-Fructose 6-phosphate